ATF2 (activating transcription factor 2)
Homo sapiens, CollecTRI2

Regulator class: DNA-binding transcription factor
Content: signed links from curated resources and from text mining of abstracts (ExTRI2); counts in brackets are statements of an increase or a decrease

Activated targets (182):
- ACHE: ExTRI2 (2 up, 0 down); PMID 18385943
- ACTA1: ExTRI2; PMID 33806765
- ADAMTS4: ExTRI2; PMID 22832115
- ANGPTL2: ExTRI2; PMID 22345152
- APEX1: ExTRI2, GEREDB (2 up, 0 down); PMID 20133634, 10441516
- APOC3: ExTRI2, TRRUST, TFactS, GEREDB, DoRothEA_A (8 up, 3 down); PMID 9760243
- ATF3 (activating transcription factor 3): ExTRI2, HTRI, TRRUST, GEREDB, NTNU Curated, DoRothEA_A (11 up, 3 down); PMID 20581861, 10979959, 8576171, 18719024, 21706057, 26747248, 12833146, 23712976 and 1 more
- ATG5: ExTRI2; PMID 33230459
- ATG7: ExTRI2; PMID 33230459
- ATM: ExTRI2 (2 up, 1 down); PMID 18397884, 15916964
- ATP6AP2: ExTRI2; PMID 23734002
- AVP: ExTRI2; PMID 12169772
- AXL: ExTRI2; PMID 27385093
- BAK1 (BCL2 antagonist/killer 1): ExTRI2 (2 up, 0 down); PMID 19780038
- BCL2: ExTRI2, NTNU Curated (5 up, 3 down); PMID 17219413, 25752290, 30090515, 30521479, 25976678, 24140706, 35697191
- BCL2L1 (BCL2 like 1): ExTRI2 (3 up, 0 down); PMID 20507983, 29262633
- BCL2L11: ExTRI2; PMID 25852302
- CAMK2G (calcium/calmodulin dependent protein kinase II gamma): ExTRI2; PMID 29360953, 35692887
- CAP2: ExTRI2; PMID 34294609
- CASP3: ExTRI2, NTNU Curated (5 up, 0 down); PMID 21996423, 22776617
- CCL17: ExTRI2 (2 up, 0 down); PMID 14747532
- CCL2: ExTRI2, CytReg (4 up, 0 down); PMID 18443042, 23262985
- CCL22: ExTRI2 (3 up, 0 down); PMID 14747532, 21085923
- CCL5: CytReg (2 up, 0 down); PMID 11413310, 12388374
- CCN2: ExTRI2; PMID 18922143
- CCNA2: ExTRI2, NTNU Curated (12 up, 2 down); PMID 7843287, 9511728, 10777595, 21069729, 24357804, 11082295, 17219413, 25752290 and 1 more
- CCND1: ExTRI2, TRRUST, TFactS, NTNU Curated, DoRothEA_A (39 up, 2 down); PMID 10464245, 10915780, 9990041, 10500157, 11410592, 15691880, 27377902, 16050133 and 20 more
- CCND3 (cyclin D3): ExTRI2, GOA; PMID 24357804
- CCNE1: ExTRI2; PMID 28618963
- CDK5RAP3: ExTRI2; PMID 31829413
- CDKN1A: ExTRI2, TRRUST, TFactS, NTNU Curated, DoRothEA_A (6 up, 0 down); PMID 10506225, 23800081, 31760171, 20740050
- CDKN1C: ExTRI2; PMID 25195859
- CEBPA: ExTRI2; PMID 12437922
- CEBPB: ExTRI2, NTNU Curated (3 up, 0 down); PMID 12215258
- CEBPD (CCAAT enhancer binding protein delta): ExTRI2; PMID 28887384
- CEMIP: ExTRI2; PMID 33669634
- CENPM: ExTRI2; PMID 34513693
- CHEK1: ExTRI2; PMID 15916964
- CHEK2: ExTRI2; PMID 15916964
- CIDEA: ExTRI2 (2 up, 0 down); PMID 34864064, 31168510
- CREB1: ExTRI2 (2 up, 0 down); PMID 18641343, 15888447, 9422727
- CRIP2: ExTRI2 (2 up, 0 down); PMID 18387947, 24674138
- CSF1R (colony stimulating factor 1 receptor): ExTRI2; PMID 37627005
- CSRP2 (cysteine and glycine rich protein 2): ExTRI2 (2 up, 0 down); PMID 18387947
- CXCL10: ExTRI2; PMID 23707530, 37403209
- CYBB: ExTRI2; PMID 35855866
- CYP11B2: ExTRI2, TRRUST, TFactS, DoRothEA_A (2 up, 0 down); PMID 11196473, 26096451, 26471128
- DDIT3 (DNA damage inducible transcript 3): ExTRI2, GEREDB (9 up, 0 down); PMID 14630918, 10982836, 18396163, 27351882, 17267404
- DMBT1: ExTRI2; PMID 24223725
- DRC4: ExTRI2; PMID 33230459
- DSE: ExTRI2; PMID 9201233
- DUSP1: ExTRI2, TRRUST, GEREDB, DoRothEA_A (4 up, 0 down); PMID 17681939, 31075732, 24126911, 20702711, 32266097
- DUSP10: ExTRI2, TRRUST, GEREDB (2 up, 0 down); PMID 17681939
- EGR1 (early growth response 1): ExTRI2, NTNU Curated (2 up, 0 down); PMID 15640148, 9300412
- ENTPD1: ExTRI2, Pavlidis2021 (2 up, 0 down); PMID 20178980
- ERVFRD-1: ExTRI2; PMID 25781974
- FAS: ExTRI2, TRRUST, GEREDB (13 up, 1 down); PMID 19670268, 19944115, 20580678, 15833826, 19720122, 34440842, 21745187, 10871852 and 1 more
- FASLG: ExTRI2, TRRUST, CytReg, NTNU Curated (17 up, 1 down); PMID 19670268, 9710625, 15546613, 15833826, 12751796, 19720122, 34440842, 20580678 and 3 more
- FGF21: ExTRI2, SIGNOR (4 up, 0 down); PMID 25055037, 21317437
- FN1: ExTRI2, TRRUST, TFactS, NTNU Curated, DoRothEA_A (9 up, 0 down); PMID 10471826, 21479385, 8335091, 8703044, 9151819, 10064600, 2529117
- FOS: ExTRI2, TFactS, DoRothEA_A (2 up, 0 down); PMID 21069729, 9300412, 15078869
- FOSL1: ExTRI2; PMID 25961580
- FOSL2 (FOS like 2, AP-1 transcription factor subunit): ExTRI2; PMID 11157857
- FOXP3: ExTRI2, GEREDB (3 up, 0 down); PMID 19584270
- FSHB: ExTRI2; PMID 23178797
- G6PC1: ExTRI2 (2 up, 0 down); PMID 15659240
- GADD45A: ExTRI2, NTNU Curated (9 up, 0 down); PMID 17189429, 17700520
- GCH1: ExTRI2, SIGNOR, GEREDB (3 up, 1 down); PMID 16149046, 11701761
- GCLC: ExTRI2; PMID 36765266
- GCLM (glutamate-cysteine ligase modifier subunit): ExTRI2; PMID 36765266
- GDNF: ExTRI2; PMID 1641004, 19255142
- GOLPH3: ExTRI2; PMID 30934642
- GSR: ExTRI2; PMID 36765266
- HAS2: ExTRI2 (2 up, 0 down); PMID 32284328, 33669634
- HBG1: ExTRI2, NTNU Curated (4 up, 0 down); PMID 16896160, 24223142
- HES1: ExTRI2 (3 up, 0 down); PMID 20067572
- HIF1A: ExTRI2, GEREDB (3 up, 2 down); PMID 19712049, 35697191, 33806765
- HMGB1: ExTRI2; PMID 29298863
- HRK: ExTRI2; PMID 19304750
- HSPA5: ExTRI2, TFactS, NTNU Curated (2 up, 0 down); PMID 9422727, 9310369
- IFNB1 (interferon beta 1): ExTRI2, TRRUST, TFactS, CytReg, NTNU Curated, DoRothEA_A (25 up, 6 down); PMID 17496231, 10848607, 20048166, 7972056, 18272195, 29885262, 22843696, 25728676 and 21 more
- IFNG: ExTRI2, HTRI, TRRUST, TFactS, CytReg, NTNU Curated, DoRothEA_A (12 up, 2 down); PMID 18641343, 12836278, 20006311, 20304822, 19265145, 29438524, 18188096
- IL11: CytReg; PMID 15546613
- IL13: ExTRI2, NTNU Curated (9 up, 0 down); PMID 19487697, 22849952, 17166845, 26302934, 26335962
- IL18: ExTRI2, CytReg (4 up, 0 down); PMID 21692767, 27082857, 20538003
- IL1B: ExTRI2; PMID 11157857
- IL1RN: CytReg; PMID 11933077
- IL2: ExTRI2; PMID 20846475
- IL23A (interleukin 23 subunit alpha): ExTRI2, CytReg, NTNU Curated (15 up, 0 down); PMID 22904313, 18802055, 19592489, 24982422, 34227806, 26673542, 28356392
- IL32: CytReg (2 up, 0 down); PMID 20889550
- IL37: ExTRI2; PMID 24054330
- IL5: ExTRI2 (2 up, 0 down); PMID 26302934
- IL6: ExTRI2, SIGNOR, CytReg (9 up, 1 down); PMID 20086235, 10037779, 36330631, 26763395, 32546183, 11157857, 26376347, 32485858
- INS (insulin): ExTRI2, TRRUST, TFactS, DoRothEA_A (8 up, 0 down); PMID 21278380, 10909971, 17337306, 7983773, 1310538
- ITGA5: ExTRI2; PMID 25600770
- ITGB8: ExTRI2, TRRUST; PMID 21878622, 20519498
- JUN: ExTRI2, TRRUST, TFactS, NTNU Curated, DoRothEA_A (38 up, 3 down); PMID 9502786, 8530413, 11736649, 12751796, 9436983, 16511568, 18641343, 12903123 and 23 more
- JUNB: ExTRI2; PMID 9300412, 11157857
- JUND: ExTRI2; PMID 11157857
- KIN: ExTRI2 (2 up, 0 down); PMID 11604067
- LEF1: ExTRI2 (2 up, 0 down); PMID 23966864, 36243826
- LGALS1: ExTRI2 (3 up, 0 down); PMID 37215991, 31328390
- LGALS4: ExTRI2; PMID 19176525
- LINC00882: ExTRI2 (2 up, 0 down); PMID 34513693
- MAPK3: ExTRI2; PMID 11062705
- MAPK8: ExTRI2; PMID 17397142
- MASP1: ExTRI2; PMID 35849032
- METTL3: ExTRI2; PMID 37421203
- MIR320A: ExTRI2 (2 up, 0 down); PMID 30066913
- MLIP (muscular LMNA interacting protein): ExTRI2; PMID 20740050
- MMP1: ExTRI2 (3 up, 0 down); PMID 24469321, 30090515, 34832853
- MMP13: ExTRI2 (2 up, 0 down); PMID 22128168, 29072705, 11156425
- MMP2: ExTRI2, TRRUST, GEREDB, DoRothEA_A (17 up, 1 down); PMID 17079470, 17258390, 25316568, 36330631, 22865631, 37964204, 30521479, 30576241 and 3 more
- MMP3: ExTRI2 (6 up, 0 down); PMID 31536594, 35410356
- MMP9 (matrix metallopeptidase 9): ExTRI2, NTNU Curated (14 up, 0 down); PMID 17258390, 37964204, 22643046, 22865631, 24361597, 25159478, 26059056, 23878598 and 4 more
- MYH7: ExTRI2; PMID 11352931
- MYLK3: ExTRI2 (2 up, 0 down); PMID 23656735, 37649894
- MYOG: ExTRI2 (2 up, 0 down); PMID 11753683
- NEAT1 (nuclear paraspeckle assembly transcript 1): ExTRI2 (2 up, 0 down); PMID 33298086, 30250064
- NLK: ExTRI2; PMID 35692887
- NOS2: ExTRI2 (5 up, 0 down); PMID 15528042, 12048217, 28618389, 17031850, 27162022
- NPPA (natriuretic peptide A): ExTRI2 (2 up, 0 down); PMID 36302622
- P2RY2: ExTRI2; PMID 26631725
- PCK1: TRRUST, TFactS, GEREDB, DoRothEA_A (3 up, 0 down); PMID 12453892, 9712902
- PCK2: ExTRI2, TRRUST, DoRothEA_A (8 up, 0 down); PMID 11042264, 15907483, 12453892, 9712902, 12217859
- PCNA: ExTRI2; PMID 30090515, 1726365
- PDLIM7: ExTRI2; PMID 9445037
- PGLYRP2: ExTRI2; PMID 16714290
- PIEZO1: ExTRI2; PMID 33758095
- PIK3CD: ExTRI2; PMID 36939972
- PLA2G4A: ExTRI2; PMID 24069158
- PLAT: ExTRI2, TRRUST, TFactS, SIGNOR, DoRothEA_A (5 up, 1 down); PMID 8647095, 11179965
- PLAU: ExTRI2, TRRUST, TFactS (2 up, 0 down); PMID 10454570
- PLAUR: ExTRI2; PMID 11313929
- PLD1: ExTRI2, NTNU Curated (2 up, 0 down); PMID 23689131
- POLB: ExTRI2, TRRUST, SIGNOR (5 up, 1 down); PMID 10518804, 27347199, 12909347
- PPARG: ExTRI2, GEREDB (3 up, 0 down); PMID 11243868, 19948881
- PPARGC1A: ExTRI2, GEREDB (11 up, 2 down); PMID 19491401, 17620927, 28723567, 18434626, 28611284, 31473487, 15767263, 19448709 and 6 more
- PRDX1: ExTRI2; PMID 36765266
- PRKCD: ExTRI2, GEREDB (5 up, 0 down); PMID 19116455
- PTEN: ExTRI2, NTNU Curated (4 up, 0 down); PMID 16418168, 30680530, 22367504, 16873694, 32751711
- PTGS2: ExTRI2, HTRI, TRRUST, TFactS, NTNU Curated, DoRothEA_A (21 up, 2 down); PMID 12057991, 11278336, 16007171, 17591797, 11901151, 19201083, 24287977, 21866663 and 11 more
- RB1 (RB transcriptional corepressor 1): ExTRI2, TFactS, GEREDB, DoRothEA_A (2 up, 0 down); PMID 18638549, 15618023
- REG4: ExTRI2; PMID 30953001
- RELA: ExTRI2, TRRUST (2 up, 0 down); PMID 21350211
- RETN: ExTRI2, TRRUST, NTNU Curated (3 up, 0 down); PMID 20360975
- RHOB: ExTRI2, TFactS, GEREDB, NTNU Curated (5 up, 0 down); PMID 11160903, 21565167, 24121479, 9388198
- SELE: ExTRI2, TFactS, NTNU Curated (13 up, 0 down); PMID 9317150, 10090829, 9769910, 11157857, 30063760, 7523851, 8538792, 8691131 and 2 more
- SELP: ExTRI2; PMID 11157857
- SERPINB5: ExTRI2, NTNU Curated (6 up, 0 down); PMID 17189429, 17700520
- SERPINE1: ExTRI2; PMID 28836366
- SH3BP5: ExTRI2; PMID 34331779
- SLC2A3: ExTRI2; PMID 36009381
- SNAI2: ExTRI2 (2 up, 0 down); PMID 23567973
- SOCS3: ExTRI2, GEREDB (3 up, 0 down); PMID 19422799
- SPARC: ExTRI2; PMID 29152770
- SREBF1: ExTRI2; PMID 17669268
- ST3GAL4: ExTRI2 (2 up, 0 down); PMID 27821620
- ST3GAL5: TRRUST, SIGNOR (3 up, 0 down); PMID 21699754
- SULT2A1: ExTRI2; PMID 23065828
- SULT4A1: ExTRI2; PMID 20571078
- TCF7: ExTRI2; PMID 23966864
- TGFB1: ExTRI2, CytReg (4 up, 0 down); PMID 15546613, 33806765, 12419465, 27708346
- TGFB2: ExTRI2, TRRUST, TFactS, GOA, CytReg, NTNU Curated, DoRothEA_A (13 up, 2 down); PMID 1400310, 26225425, 8119953, 7786026, 1641004, 28977001, 32616651
- TH (tyrosine hydroxylase): ExTRI2, TFactS, GEREDB (8 up, 4 down); PMID 16452470, 12196528, 17896792, 15663480, 16515541
- TIAM1: ExTRI2 (3 up, 0 down); PMID 32801742
- TIMP1: ExTRI2 (2 up, 0 down); PMID 17012236
- TLR4: ExTRI2; PMID 34591732
- TNF: ExTRI2, TRRUST, TFactS, CytReg, DoRothEA_A (35 up, 9 down); PMID 10688670, 10748079, 10913190, 20068037, 10954918, 15546613, 10318823, 9826775 and 20 more
- TNFRSF9: ExTRI2; PMID 34864064
- TOP2A: ExTRI2; PMID 21382456, 35394699, 27014808
- TP53: ExTRI2; PMID 31760171, 27351882
- TUBB4A: ExTRI2; PMID 25649943
- TYR (tyrosinase): ExTRI2; PMID 34923233
- UCP1: ExTRI2 (4 up, 0 down); PMID 26883894, 32385399, 26781764, 34514733, 15024092
- UFM1: ExTRI2; PMID 31829413
- UST: ExTRI2; PMID 22135748
- VCAM1: ExTRI2 (8 up, 0 down); PMID 24966171, 30248336, 23153039, 11157857, 30301269, 34185707
- VGF: ExTRI2; PMID 8756618
- WNT11: ExTRI2; PMID 35692887
- WNT5A: ExTRI2; PMID 35692887
- YTHDC2: ExTRI2, SIGNOR, NTNU Curated (4 up, 0 down); PMID 24269672

Repressed targets (41):
- ACE (angiotensin I converting enzyme): ExTRI2, NTNU Curated (0 up, 2 down); PMID 15448864, 18577431
- ACE2 (angiotensin converting enzyme 2): ExTRI2; PMID 33631165
- APAF1 (apoptotic peptidase activating factor 1): ExTRI2; PMID 35697191
- BAX (BCL2 associated X, apoptosis regulator): ExTRI2; PMID 35697191
- CCNB1 (cyclin B1): ExTRI2 (0 up, 2 down); PMID 27377902, 25752290
- CCNB2 (cyclin B2): ExTRI2 (0 up, 2 down); PMID 25752290
- CD1A (CD1a molecule): ExTRI2, NTNU Curated (0 up, 2 down); PMID 17082618, 27094031
- CDK4 (cyclin dependent kinase 4): ExTRI2, NTNU Curated (1 up, 9 down); PMID 20181929, 25961580, 24357804
- CHGB (chromogranin B): ExTRI2; PMID 7529178
- CXCL8 (C-X-C motif chemokine ligand 8): ExTRI2 (8 up, 3 down); PMID 36330631, 17036053, 32818703, 18354227, 30090515, 28982580, 21990224, 29868516 and 1 more
- DLL4 (delta like canonical Notch ligand 4): ExTRI2 (0 up, 2 down); PMID 35697191
- GHRL (ghrelin and obestatin prepropeptide): ExTRI2 (0 up, 2 down); PMID 28067437
- GJA1 (gap junction protein alpha 1): ExTRI2; PMID 27818224
- GREB1 (growth regulating estrogen receptor binding 1): ExTRI2; PMID 33198803
- IL10 (interleukin 10): ExTRI2; PMID 19769459
- KAT5 (lysine acetyltransferase 5): ExTRI2 (0 up, 2 down); PMID 18397884
- MAPK10 (mitogen-activated protein kinase 10): ExTRI2; PMID 29693700
- MIR122 (microRNA 122): ExTRI2; PMID 23791922
- MITF (melanocyte inducing transcription factor): ExTRI2 (0 up, 3 down); PMID 21203491
- MSX2 (msh homeobox 2): ExTRI2; PMID 15970589
- NCOA3 (nuclear receptor coactivator 3): ExTRI2; PMID 33198803
- NFE2L2 (NFE2 like bZIP transcription factor 2): ExTRI2 (1 up, 1 down); PMID 33008584
- NOS3 (nitric oxide synthase 3): ExTRI2, HTRI, TRRUST, DoRothEA_A (0 up, 2 down); PMID 16497991
- NOTCH1 (notch receptor 1): ExTRI2; PMID 35697191
- OCLN (occludin): ExTRI2; PMID 27818224
- PGR (progesterone receptor): ExTRI2; PMID 33198803
- PTHLH (parathyroid hormone like hormone): ExTRI2; PMID 29178939
- REN (renin): NTNU Curated (0 up, 2 down); PMID 22628303
- SCG2 (secretogranin II): ExTRI2; PMID 15663480
- SFTPB (surfactant protein B): ExTRI2, GEREDB (0 up, 2 down); PMID 11368910
- SIRT4 (sirtuin 4): SIGNOR (0 up, 3 down); PMID 33861966
- SOX10 (SRY-box transcription factor 10): ExTRI2 (0 up, 2 down); PMID 21203491, 22971344
- TACSTD2 (tumor associated calcium signal transducer 2): ExTRI2 (0 up, 3 down); PMID 35838828
- TFF1 (trefoil factor 1): ExTRI2; PMID 33198803
- TGFA (transforming growth factor alpha): ExTRI2; PMID 30090515
- THBD (thrombomodulin): ExTRI2, NTNU Curated (0 up, 3 down); PMID 20116378
- THBS1 (thrombospondin 1): ExTRI2 (0 up, 3 down); PMID 21333695
- TMPRSS11D (transmembrane serine protease 11D): TRRUST; PMID 18397884
- TNFSF11 (TNF superfamily member 11): ExTRI2, CytReg (1 up, 1 down); PMID 15731115
- ULK1 (unc-51 like autophagy activating kinase 1): ExTRI2; PMID 31023527
- VEGFA (vascular endothelial growth factor A): ExTRI2 (0 up, 2 down); PMID 35697191

Targets with no sign in the literature, given a positive sign by the database's default rules (71):
- CCNA1 (cyclin A1): ExTRI2, TFactS; PMID 30576241
- AQP1 (aquaporin 1 (Colton blood group)): ExTRI2; PMID 30723131
- ANGPT1 (angiopoietin 1): ExTRI2; PMID 32616651
- SPRY2 (sprouty RTK signaling antagonist 2): ExTRI2; PMID 32789554
- ITIH3 (inter-alpha-trypsin inhibitor heavy chain 3): ExTRI2; PMID 14557073
- ATF2 (activating transcription factor 2): TFactS
- MIR132 (microRNA 132): ExTRI2; PMID 28918037
- APP (amyloid beta precursor protein): ExTRI2; PMID 11014212
- VIM (vimentin): ExTRI2; PMID 27377902
- CTNNB1 (catenin beta 1): ExTRI2; PMID 32587775
- UCA1 (urothelial cancer associated 1): ExTRI2; PMID 36200182
- HSPH1 (heat shock protein family H (Hsp110) member 1): ExTRI2; PMID 36473315
- MRPL12 (mitochondrial ribosomal protein L12): ExTRI2; PMID 32805647
- CYP19A1 (cytochrome P450 family 19 subfamily A member 1): ExTRI2, NTNU Curated; PMID 12520731, 21393445
- AQP2 (aquaporin 2): ExTRI2; PMID 28298358
- MAG (myelin associated glycoprotein): ExTRI2; PMID 12125072
- CYP11B1 (cytochrome P450 family 11 subfamily B member 1): TRRUST, TFactS, DoRothEA_A; PMID 11014212, 11196473
- ESR1 (estrogen receptor 1): ExTRI2; PMID 37955015, 18247370
- PPM1A (protein phosphatase, Mg2+/Mn2+ dependent 1A): ExTRI2; PMID 37403209
- HLA-G (major histocompatibility complex, class I, G): TFactS
- IL36A (interleukin 36 alpha): ExTRI2; PMID 26066982
- PRKCE (protein kinase C epsilon): ExTRI2; PMID 32993798
- EGFR (epidermal growth factor receptor): ExTRI2; PMID 20726781
- HLA-E (major histocompatibility complex, class I, E): TFactS
- FLT1 (fms related receptor tyrosine kinase 1): ExTRI2, NTNU Curated; PMID 12921977
- TRIB3 (tribbles pseudokinase 3): ExTRI2, NTNU Curated; PMID 21203563
- NT5E (5'-nucleotidase ecto): TFactS
- MAPK14 (mitogen-activated protein kinase 14): ExTRI2; PMID 17699753
- CRIPTO3 (cripto, EGF-CFC family member 3): ExTRI2; PMID 9621060
- PER2 (period circadian regulator 2): NTNU Curated; PMID 17854385
- OSR2 (odd-skipped related transciption factor 2): ExTRI2, NTNU Curated; PMID 22542937
- HLA-F (major histocompatibility complex, class I, F): TFactS
- HFE (homeostatic iron regulator): TFactS
- BARX2 (BARX homeobox 2): TFactS
- PRKACB (protein kinase cAMP-activated catalytic subunit beta): ExTRI2; PMID 32993798
- ITGB7 (integrin subunit beta 7): ExTRI2; PMID 32616651
- MAP4K4 (mitogen-activated protein kinase kinase kinase kinase 4): ExTRI2; PMID 32993798
- GNAS (GNAS complex locus): ExTRI2; PMID 32993798
- RB1CC1 (RB1 inducible coiled-coil 1): TFactS
- HPGD (15-hydroxyprostaglandin dehydrogenase): ExTRI2; PMID 12914529
- CH25H (cholesterol 25-hydroxylase): ExTRI2; PMID 34551004
- CNTF (ciliary neurotrophic factor): ExTRI2; PMID 23264628
- HMOX1 (heme oxygenase 1): ExTRI2; PMID 14988408
- MAP3K1 (mitogen-activated protein kinase kinase kinase 1): TRRUST; PMID 9710625
- NR4A2 (nuclear receptor subfamily 4 group A member 2): ExTRI2, DoRothEA_A; PMID 12114266
- AKT1 (AKT serine/threonine kinase 1): ExTRI2; PMID 30680530
- IMPDH2 (inosine monophosphate dehydrogenase 2): TRRUST, TFactS, GEREDB, DoRothEA_A; PMID 9278455
- SMAD7 (SMAD family member 7): ExTRI2; PMID 11716483
- SNAI1 (snail family transcriptional repressor 1): ExTRI2; PMID 27377902
- PEA15 (proliferation and apoptosis adaptor protein 15): ExTRI2; PMID 32993798
- SOD2 (superoxide dismutase 2): ExTRI2; PMID 22139847
- CGA (glycoprotein hormones, alpha polypeptide): TFactS, NTNU Curated; PMID 11518798
- CYP2C19 (cytochrome P450 family 2 subfamily C member 19): ExTRI2, NTNU Curated; PMID 21152987
- TLR1 (toll like receptor 1): ExTRI2, NTNU Curated; PMID 17664270
- HSD3B1 (hydroxy-delta-5-steroid dehydrogenase, 3 beta- and steroid delta-isomerase 1): ExTRI2; PMID 26096451
- SOX9 (SRY-box transcription factor 9): ExTRI2, NTNU Curated; PMID 24144697
- PENK (proenkephalin): TFactS
- EREG (epiregulin): ExTRI2; PMID 33198803
- TAC1 (tachykinin precursor 1): ExTRI2; PMID 1714459
- PAK1 (p21 (RAC1) activated kinase 1): ExTRI2; PMID 37759961
- STAT3 (signal transducer and activator of transcription 3): ExTRI2; PMID 25096061
- SST (somatostatin): ExTRI2, TFactS; PMID 2529117
- RP1 (RP1 axonemal microtubule associated): ExTRI2; PMID 11593399
- BDNF (brain derived neurotrophic factor): ExTRI2; PMID 32993798
- ABCC2 (ATP binding cassette subfamily C member 2): ExTRI2; PMID 26049102
- STC2 (stanniocalcin 2): ExTRI2; PMID 34764210
- ITGA8 (integrin subunit alpha 8): ExTRI2; PMID 32616651
- YY1 (YY1 transcription factor): TFactS
- VIP (vasoactive intestinal peptide): TFactS
- TGFB3 (transforming growth factor beta 3): ExTRI2, NTNU Curated; PMID 16891311, 32616651
- CDKN2A (cyclin dependent kinase inhibitor 2A): NTNU Curated; PMID 18802055
